Organism: Rhodococcus opacus (strain B4)

Sub-pathway: succinate from succinyl-CoA (ligase route)
Step 1 of 1: Succinate--CoA ligase [ADP-forming] subunit beta, gene sucC (ROP_56420), UniProt C1AWW6, EC 6.2.1.5
  succinyl-CoA + ADP + phosphate => succinate + ATP + CoA [RHEA:17661]
  succinyl-CoA + GDP + phosphate => GTP + succinate + CoA [RHEA:22120]
  Cofactors: Mg(2+)
  Evidence for the pathway: by sequence model

Pathway: tricarboxylic acid cycle (carbohydrate metabolism) in Rhodococcus opacus (strain B4).
